SDPR, serum deprivation response (Macaca mulatta)
=================================================

Lipid-related gene in the LIPID MAPS Proteome Database (LMP014807). Gene ID 694299. UniProt F7BLE8.

Alternate names: serum deprivation-response protein; serum deprivation response (phosphatidylserine binding protein);
Map Location: chromosome:12
GO function: phosphatidylserine binding (IEA)
GO component: cytosol (IEA)
Domains: Cavin family